Reaction: 2-Phosphonoacetaldehyde + Reduced acceptor <-> Acceptor + 2-Hydroxyethylphosphonate (SABIO-RK)